Organism: Bacillus subtilis 168
Source: SubtiWiki functional category

Genes and their functions:
- cpgA (BSU_15780): ribosome assembly, coordination of peptidoglycan deposition in the cell wall, metabolite proofreading
- engA (BSU_22840): ribosome assembly
- era (BSU_25290): ribosome assembly
- lepA (BSU_25510): translation elongation
- obg (BSU_27920): ribosome assembly, may be required to stimulate activity
- rbgA (BSU_16050): Ribosome assembly
- thdF (BSU_41020): tRNA modification
- ynbA (BSU_17430): rescuing of translationally arrested ribosomes
- yqeH (BSU_25670): ribosome assembly
- ysxC (BSU_28190): ribosome assembly
- yyaF (BSU_40920): unknown

The category is: GTP-binding proteins

Parent categories: Groups of genes
